Target: TMEM51
Organism: Homo sapiens
Identifier: Q9NW97
Protein name: Transmembrane protein 51

Regulation collected from pathway and interaction resources:
1. AR (Androgen receptor) regulates transcription of TMEM51 [HTRIdb; PMID 20610535]
2. ESR2 (Estrogen receptor beta) regulates transcription of TMEM51 [PAZAR; PMID 21235772]
3. HIF1A (Hypoxia-inducible factor 1-alpha) regulates transcription of TMEM51 [HTRIdb; PMID 19828020]
4. SMARCA4 (SWI/SNF-related matrix-associated actin-dependent regulator of chromatin subfamily A member 4) regulates transcription of TMEM51 [PAZAR; PMID 19505939]
5. Binding partners, no direction known: ITCH [HINT, IntAct; PMID 33961781, 37219487]; MRPL12 [HPRD, SPIKE; PMID 16169070, 17145710]

Intercellular roles and location: intracellular, transmembrane